Pathway figure: Quercetin Suppresses Twist to Induce Apoptosis in MCF-7 Breast Cancer Cells
Paper: Quercetin Suppresses Twist to Induce Apoptosis in MCF-7 Breast Cancer Cells. Santhalakshmi Ranganathan, et al. PLoS One. 2015;10(10):e0141370. PMC4619597, F11
Candidate Homo sapiens genes, from OCR of the figure and alias matching: CDK16, CDK12, MAPK11, CDKL2, CDK20, CDK11B, MAPK9, CDK18, CDK1, CDK7, CDK17, MAPK1, CDK19, MAPK8, CDKL5, CDK10, CDK13, CDKL4, CDKL3, MAPK12, CDK11A, CDK2, CDK3, MAPK14, CDK5, MAPK3, CDK9, CDK8, CDK4, CDKN2A, CDKL1, MAPK13, TWIST1, CDK14, CDK15, MAPK10, CDK6

Caption: Quercetin being a potent anti-oxidant it reduces the cellular stress. This indirectly reduced the activation of p38MAPK in survival pathway which prevents the stabilization of twist. Quercetin reduced twist gene expression through suppression of Cyclin D1, and induced p16 and p21 to arrest the cells at G1 phase of cell cycle, thereby induced apoptosis. Our data thereby reveal the mechanism of quercetin induced apoptosis through twist regulation.
